MNXR95613: DGTP:pyruvate 2-O-phosphotransferase, cytosol

Reaction: H(+) (MNXM1) + dGDP (MNXM436) + phosphoenolpyruvate (MNXM73) = pyruvate (MNXM23) + dGTP (MNXM344)
Mass and charge balanced.
Compounds:
- H(+) (MNXM1; mnx:PROTON), H, charge 1, SMILES [H+]
- dGDP (MNXM436; chebi:58595), C10H12N5O10P2, charge -3, SMILES NC1=NC2=C(N=CN2[C@H]2C[C@H](O)[C@@H](COP(=O)([O-])OP(=O)([O-])[O-])O2)C(=O)N1
- phosphoenolpyruvate (MNXM73; chebi:58702), C3H2O6P, charge -3, SMILES C=C(OP(=O)([O-])[O-])C(=O)[O-]
- pyruvate (MNXM23; chebi:15361), C3H3O3, charge -1, SMILES CC(=O)C(=O)[O-]
- dGTP (MNXM344; chebi:61429), C10H12N5O13P3, charge -4, SMILES NC1=NC2=C(N=CN2[C@H]2C[C@H](O)[C@@H](COP(=O)([O-])OP(=O)([O-])OP(=O)([O-])[O-])O2)C(=O)N1
EC numbers: 2.7.1.40 (pyruvate kinase)

The same reaction in each source database:
- BiGG AGPOP (DGTP:pyruvate 2-O-phosphotransferase, cytosol): DGTP C10H12N5O13P3 + Pyruvate = DGDP C10H12N5O10P2 + H+ + Phosphoenolpyruvate
- BiGG AGPOPm (DGTP:pyruvate 2-O-phosphotransferase, mitochondria): Pyruvate + DGTP C10H12N5O13P3 = 2 H+ + Phosphoenolpyruvate + DGDP C10H12N5O10P2
- KEGG R01858 (dGTP:pyruvate 2-O-phosphotransferase): dGTP + Pyruvate <=> dGDP + Phosphoenolpyruvate
- MetaCyc RXN-14207: pyruvate + dGTP <= phosphoenolpyruvate + dGDP + H+
- Rhea 30791: dGTP + pyruvate = dGDP + phosphoenolpyruvate + H(+)
- SABIO-RK 284: Pyruvate + dGTP = Phosphoenolpyruvate + dGDP
- ModelSEED rxn01354 (dGTP:pyruvate 2-O-phosphotransferase; R01858; dATP:pyruvate O2-phosphotransferase): Pyruvate + dGTP = Phosphoenolpyruvate + H+ + dGDP
- ModelSEED rxn32775 (dGTP:pyruvate 2-O-phosphotransferase; dATP:pyruvate O2-phosphotransferase; rxn672_p): Phosphoenolpyruvate + H+ + dGDP = Pyruvate + dGTP
- ModelSEED rxn35430 (dGTP:pyruvate 2-O-phosphotransferase, mitochondria; R_AGPOPm; dATP:pyruvate O2-phosphotransferase; dGTP:pyruvate 2-O-phosphotransferase): Phosphoenolpyruvate + H+ + dGDP = Pyruvate + dGTP
- VMH r0413: h + Phosphoenolpyruvate + dGDP => Pyruvate + dGTP
